A glycan

## Properties
* Mass: 732.7
* Composition: (Gal)1 (GalNAc)2 (LFuc)1

Name of this glycan: (Gal)1 (GalNAc)2 (LFuc)1
KEGG glycan G08000

## Cross-references
* CCSD
* GlyTouCan: G03825XC
* JCGGDB: JCGG-STR013642
